Tyramine
Homo sapiens, Comparative Toxicogenomics Database, MeSH D014439

Tyramine results in increased activity of protein:
- TAAR1 (PMID 19725810)

Interactions in context:
- CYP2D6 protein results in increased metabolism of Tyramine (PMID 26763401)
- [CYP2D6 protein results in increased metabolism of Tyramine] which results in increased abundance of Dopamine (PMID 26763401)
- MAOA protein results in increased metabolism of Tyramine (PMID 10647887)
- Tyramine inhibits the reaction [SLC47A1 protein results in increased uptake of 1-Methyl-4-phenylpyridinium] (PMID 22419765)
- Tyramine inhibits the reaction [SLC47A2 protein results in increased uptake of 1-Methyl-4-phenylpyridinium] (PMID 22419765)
- Desipramine inhibits the reaction [SLC6A2 protein promotes the reaction [Tyramine results in increased activity of TAAR1 protein]] (PMID 17234900)
- indatraline inhibits the reaction [SLC6A2 protein promotes the reaction [Tyramine results in increased activity of TAAR1 protein]] (PMID 17234900)
- SLC6A2 protein promotes the reaction [Tyramine results in increased activity of TAAR1 protein] (PMID 17234900)
- indatraline inhibits the reaction [SLC6A3 protein promotes the reaction [Tyramine results in increased activity of TAAR1 protein]] (PMID 17234900)
- Methylphenidate inhibits the reaction [SLC6A3 protein promotes the reaction [Tyramine results in increased activity of TAAR1 protein]] (PMID 17234900)
- SLC6A3 protein promotes the reaction [Tyramine results in increased activity of TAAR1 protein] (PMID 17234900)
- Citalopram inhibits the reaction [SLC6A4 protein promotes the reaction [Tyramine results in increased activity of TAAR1 protein]] (PMID 17234900)
- indatraline inhibits the reaction [SLC6A4 protein promotes the reaction [Tyramine results in increased activity of TAAR1 protein]] (PMID 17234900)
- SLC6A4 protein promotes the reaction [Tyramine results in increased activity of TAAR1 protein] (PMID 17234900)
- SULT1A3 protein results in increased sulfation of Tyramine (PMID 11181495)
- [Tyramine results in increased activity of TAAR1 protein] which results in increased abundance of Cyclic AMP (PMID 19725810)

Effects on cell and tissue processes:
- [bufalin affects amine metabolic process] which results in decreased abundance of Tyramine, in A549 Cells (PMID 36924737)
- 3,3',4,5'-tetrahydroxystilbene inhibits the reaction [Tyramine results in increased hydrogen peroxide biosynthetic process], in Abdominal Fat (PMID 27475863)
- Resveratrol inhibits the reaction [Tyramine results in increased hydrogen peroxide biosynthetic process], in Abdominal Fat (PMID 27475863)
- Tyramine results in increased hydrogen peroxide biosynthetic process, in Abdominal Fat (PMID 27475863)
- Clomipramine inhibits the reaction [Tyramine results in increased regulation of blood pressure], in Cardiovascular System (PMID 11282251)
- Tyramine affects regulation of blood pressure, in Cardiovascular System (PMID 8330851)
- Tyramine results in increased regulation of blood pressure, in Cardiovascular System (PMID 11282251)
- Doxazosin inhibits the reaction [Tyramine results in increased vasoconstriction], in Forearm, Blood Vessels (PMID 2856814)
- Tyramine results in increased vasoconstriction, in Forearm, Blood Vessels (PMID 2856814)
- Yohimbine inhibits the reaction [Tyramine results in increased vasoconstriction], in Forearm, Blood Vessels (PMID 2856814)
